One subsystem of OptFlux repository model iOD907, a genome-scale metabolic model of Kluyveromyces lactis NRRL Y-1140: 2 reactions and 3 genes.

1. R01221 C4 (Glycine+Tetrahydrofolate+NAD+=>5,10-Methylenetetrahydrofolate+NH3+CO2+NADH+H+), EC 1.4.4.2, 1.8.1.4, 2.1.2.10
   C00003 NAD+ + C00101 Tetrahydrofolate + C00037 Glycine => C00004 NADH + C00014 NH3 + C00143 5,10-Methylenetetrahydrofolate + C00080 H+ + C00011 CO2  (mitochondrial)
   Genes: GCV1_KLULA_KLLA0B06754g or GCV2_KLULA_KLLA0D12738g or LPD1_KLULA_KLLA0D11154g

2. R01221 C3 (Glycine+Tetrahydrofolate+NAD+=>5,10-Methylenetetrahydrofolate+NH3+CO2+NADH+H+), EC 1.4.4.2, 1.8.1.4, 2.1.2.10
   C00003 NAD+ + C00101 Tetrahydrofolate + C00037 Glycine => C00004 NADH + C00014 NH3 + C00143 5,10-Methylenetetrahydrofolate + C00080 H+ + C00011 CO2  (cytoplasmic)
   Genes: GCV1_KLULA_KLLA0B06754g or GCV2_KLULA_KLLA0D12738g or LPD1_KLULA_KLLA0D11154g

Genes: GCV1_KLULA_KLLA0B06754g, GCV2_KLULA_KLLA0D12738g, LPD1_KLULA_KLLA0D11154g

Subsystem: Glyoxylate and dicarboxylate metabolism and Nitrogen metabolism